MNXR167697: reaction in the MetaNetX namespace

Reaction: a 1,2-diacyl-sn-glycero-3-phospho-(1'-sn-glycerol) [side 1] = a 1,2-diacyl-sn-glycero-3-phospho-(1'-sn-glycerol) [side 2]
Mass and charge balanced. Transport between compartments.
Compounds:
- a 1,2-diacyl-sn-glycero-3-phospho-(1'-sn-glycerol) (MNXM1364377; chebi:64716), C8H12O10P*2, charge -1, SMILES [*]C(=O)OC[C@H](COP(=O)([O-])OC[C@@H](O)CO)OC([*])=O

The same reaction in each source database:
- Rhea 39743: a 1,2-diacyl-sn-glycero-3-phospho-(1'-sn-glycerol)(in) = a 1,2-diacyl-sn-glycero-3-phospho-(1'-sn-glycerol)(out)
